CDK1: innate immunity interactions
Curated in InnateDB. Organism: Homo sapiens.

RNF2 (RING1B) physically associates with CDK1 (physical association). anti bait coimmunoprecipitation, epithelial cell, prostate gland, PMID 24457600